Automatic matches of the figure's words to Homo sapiens gene names (unchecked): MT-CO2, ATR, CTNNB1, ACE
Automatic matches of the figure's words to Mus musculus gene names (unchecked): mt-Co2, Atr, Ctnnb1, Ace

Caption: The renin-angiotensin system (RAS), its bypass loops, and converging signaling pathways. In the classical RAS (blue), angiotensinogen is converted to angiotensin I (ATI) by renin. ATI is converted to angiotensin II (ATII) by angiotensin-converting enzyme (ACE). ATII is the main effector for the RAS that binds to ATII receptor 1 (AT1R) and ATII receptor 2 (AT2R) to exert its physiological effects. Angiotensin 1–7 (Ang1–7) is a cleavage product of ATII which binds to the G protein–coupled receptor Mas receptor (MasR), which in turn exerts physiological effects. Ang1–7 is converted to alamandine by decarboxylation, which acts on Mas-related-G protein coupled receptors (MrgDs). ATII is converted to angiotensin III (ATIII) by aminopeptidase A, and ATIII is converted to angiotensin IV (ATIV) by aminopeptidases. ATII and ATIII bind to both AT1R and AT2R. Proteases including cathepsins B, D, and G, and chymase constitute bypass loops of the RAS (red), providing redundancies to this system. Other signaling pathways converge on the RAS (green) with the Wnt/β-catenin signaling pathway being upstream of the RAS, activated by (pro)renin receptor. Inflammatory signaling via the NOX-ROS-NFκB-COX2 axis, downstream of the RAS, is induced by activation of AT1R. Abbreviations: COX2, cyclooxygenase 2; ROS, reactive oxygen species; VEGF, vascular endothelial growth factor; TGF-β1, transforming growth factor β1; EMT, epithelial-to-mesenchymal transition; NOX, NADPH oxidase; NFκB, nuclear factor kappa B. Reproduced and modified with permission from the Journal of Histochemistry and Cytochemistry ().
Paper: Insights Into Vascular Anomalies, Cancer, and Fibroproliferative Conditions: The Role of Stem Cells and the Renin-Angiotensin System. Ethan J. Kilmister, et al. Front Surg. 2022;9:868187. PMC9091963, F1
Pathway figure: Insights Into Vascular Anomalies, Cancer, and Fibroproliferative Conditions: The Role of Stem Cells and the Renin-Angiotensin System
